Sirtuin 1, Visfatin and IL-27 Serum Levels of Type 1 Diabetic Females in Relation to Cardiovascular Parameters and Autoimmune Thyroid Disease
Sirtuin 1, Visfatin and IL-27 Serum Levels of Type 1 Diabetic Females in Relation to Cardiovascular Parameters and Autoimmune Thyroid Disease. Magdalena Łukawska-Tatarczuk, et al. Biomolecules. 2021 Aug;11(8):1110. PMC8391548, F1

Sirtuin 1 is a possible link between metabolic and immunological pathways. The expression of sirtuin 1 depends on epigenetic factors and influences adipose tissue metabolism through various transcription factors to reduce lipogenesis [] and oxidative stress [], and it also has anti-inflammatory effects [] and regulates the secretion of adipokines []. Visfatin intracellularly (iNampt) catalyzes the reaction of the NAD+ synthesis pathway, which increases sirtuin 1 activity [], while extracellularly (eNampt) it regulates responses to oxidative stress and inflammation []. Sirtuin 1 influences the immune system through cytokines, maintaining the balance between Th1/Th2/Th17/Treg lymphocytes’ defense against autoimmunity []. IL-27, together with Treg lymphocytes, can exert an anti-inflammatory effect [], protecting against autoimmune inflammation or a pro-inflammatory effect when secreted by dendritic cells (DCs), depending on the Toll-like receptor 4 (TLR 4) []. Abbreviations: DCs—dendritic cells, eNampt—extracellular nicotinamide phosphoribosyltransferase, FOXO—forehead box O, iNampt—intracellular nicotinamide phosphoribosyltransferase, NF-κB—nuclear factor κ-light-chain-enhancer of activated B cells, PGC1a—peroxisome proliferator-activated receptor c coactivator 1a, PPAR-γ—peroxisome proliferator-activated receptor gamma, TNF-α—tumor necrosis factor α, Treg—T regulatory lymphocytes.

Possible Homo sapiens genes, matched automatically to the figure's text: NELFCD, IL6, TNF, IL13, TGFB1, TGFB2, TGFB3, IL27, IL12A, IL12B, PPARGC1A, TP53, TP63, TP73, NFKB1, RELA, RELB, REL, NFKB2
